Transcription factor: NR3C1 (nuclear receptor subfamily 3 group C member 1)
Organism: Homo sapiens
Source: TRRUST v2
Content: regulatory links found by sentence-based text mining and checked by hand

Activated targets (8):
- BAD (BCL2 associated agonist of cell death): PMID 17496926
- BAX (BCL2 associated X, apoptosis regulator): PMID 17496926
- BRCA1 (BRCA1 DNA repair associated): PMID 22328717
- CALD1 (caldesmon 1): PMID 18772142
- CDKN1A (cyclin dependent kinase inhibitor 1A): PMID 17989362
- CYP19A1 (cytochrome P450 family 19 subfamily A member 1): PMID 16740737
- RPS6KA3 (ribosomal protein S6 kinase A3): PMID 11705993
- UGT1A1 (UDP glucuronosyltransferase family 1 member A1): PMID 18172616, 15557560

Repressed targets (12):
- BGLAP (bone gamma-carboxyglutamate protein): PMID 9303434
- CDK6 (cyclin dependent kinase 6): PMID 9154817
- NFKB1 (nuclear factor kappa B subunit 1): PMID 17016446
- STAT1 (signal transducer and activator of transcription 1): PMID 17016446
- ATF2 (activating transcription factor 2): PMID 17016446
- ATP1B1 (ATPase Na+/K+ transporting subunit beta 1): PMID 9694812, 11216640
- ELK1 (ETS transcription factor ELK1): PMID 17016446
- TP53 (tumor protein p53): PMID 17016446
- CCND3 (cyclin D3): PMID 9154817
- SRF (serum response factor): PMID 17016446
- ETS1 (ETS proto-oncogene 1, transcription factor): PMID 17016446
- CDK4 (cyclin dependent kinase 4): PMID 9154817

Targets, direction not stated (18):
- NR1I2 (nuclear receptor subfamily 1 group I member 2): PMID 12815172
- TAT (tyrosine aminotransferase): PMID 12815172
- RLN1 (relaxin 1): PMID 15149733
- MAOA (monoamine oxidase A): PMID 16728402
- S100P (S100 calcium binding protein P): PMID 21751241
- PPIG (peptidylprolyl isomerase G): PMID 20482443
- MUC4 (mucin 4, cell surface associated): PMID 11418607
- SPP1 (secreted phosphoprotein 1): PMID 11126367
- HSD11B2 (hydroxysteroid 11-beta dehydrogenase 2): PMID 17551100
- RLN2 (relaxin 2): PMID 15149733
- NR3C1 (nuclear receptor subfamily 3 group C member 1): PMID 22516378
- SCNN1A (sodium channel epithelial 1 subunit alpha): PMID 10212217
- PNRC1 (proline rich nuclear receptor coactivator 1): PMID 10894149
- MT-CO1 (mitochondrially encoded cytochrome c oxidase I): PMID 19570036
- SLC10A2 (solute carrier family 10 member 2): PMID 14684580
- HRH1 (histamine receptor H1): PMID 24535227
- CCND1 (cyclin D1): PMID 18097517
- CSF1R (colony stimulating factor 1 receptor): PMID 11891846
